Relations of Homo sapiens ATAT1 in PhosphoSitePlus, through Pathway Commons

ATAT1 has its phosphorylation controlled by MAP3K7 [PMID 29703898].